methyl phomopsenoate biosynthesis (MetaCyc pathway; reactions matched in BKMS-react)

- dimethylallyltranstransferase (EC 2.5.1.1) [Homo sapiens FDPS, GGPS1; Mus musculus Fdps, Ggps1; Saccharomyces cerevisiae S288C ERG20, BTS1; Arabidopsis thaliana FPS1, FPS2, GGPPS1, GGPPS2, GGPP3, GGPP4, GGPP6, At2g18620, At3g14510, GGPPS9, At3g20160, At3g29430]; (2E,6E)-farnesyl diphosphate synthase (EC 2.5.1.10) [Homo sapiens FDPS, GGPS1; Mus musculus Fdps, Ggps1; Saccharomyces cerevisiae S288C ERG20, BTS1; Escherichia coli K-12 ispA; Arabidopsis thaliana FPS1, FPS2, GGPPS1, GGPPS2, GGPP3, GGPP4, GGPP6, At2g18620, At3g14510, GGPPS9, At3g20160, At3g29430; Bacillus subtilis subsp. subtilis str. 168 ispA]; geranylgeranyl diphosphate synthase (EC 2.5.1.29) [Homo sapiens GGPS1; Mus musculus Ggps1; Saccharomyces cerevisiae S288C BTS1; Arabidopsis thaliana GGPPS1, GGPPS2, GGPP3, GGPP4, GGPP6, At2g18620, At3g14510, GGPPS9, At3g20160, At3g29430, At3g32040, SPS1]: geranyl diphosphate + isopentenyl diphosphate = diphosphate + (2E,6E)-farnesyl diphosphate
   note: natural substrates
   ids: KEGG R02003; MetaCyc FPPSYN-RXN; SABIO-RK 2041; BRENDA BR47562
-  (EC 2.5.1); geranylgeranyl diphosphate synthase (EC 2.5.1.29) [Homo sapiens GGPS1; Mus musculus Ggps1; Saccharomyces cerevisiae S288C BTS1; Arabidopsis thaliana GGPPS1, GGPPS2, GGPP3, GGPP4, GGPP6, At2g18620, At3g14510, GGPPS9, At3g20160, At3g29430, At3g32040, SPS1]: (2E,6E)-farnesyl diphosphate + isopentenyl diphosphate = diphosphate + geranylgeranyl diphosphate
   note: natural substrates
   ids: KEGG R02061,R05555; MetaCyc FARNESYLTRANSTRANSFERASE-RXN,RXN0-5180; SABIO-RK 2078; BRENDA BR47565
-  (EC 4.2.3): geranylgeranyl diphosphate = phomopsene + diphosphate
   note: natural substrates
   ids: MetaCyc RXN-17085
- no enzyme assigned: phomopsene = methyl phomopsenoate
   note: natural substrates
   ids: MetaCyc RXN-17086
Gene names in square brackets are Swiss-Prot proteins with that EC number.